Protein complexes predicted from mass spectrometry experiments, hu.MAP 3.0, confidence level 2 of 6 (1 is the highest)
Organism: Homo sapiens
Each line gives the genes, then the name.

ANG, RNASE2, RNASE3, RNH1, HOXA6, HOXA4 -> Complex 05588.1
TOM1, FBXO46 -> Complex 05589.1
LGALS1, CSF3, LGALS3, ITGA1, PTPRJ, ALCAM, NECTIN1, CSPG4, KIAA0319L, PTGFRN, MRC2, LNPEP, HEG1, ENPP4 -> Complex 05590.1
ZNF623, ZNF664, VWCE, UNK, ZNF552, ZNF391 -> Complex 05591.1
GJA1, GPM6B, FZD2, ADGRG5 -> Complex 05592.1
GABARAP, GABARAPL1, RWDD2A -> Complex 05593.1
PAWR, CEP89 -> Complex 05594.1
TOMM5, TOMM6 -> Complex 05595.1
UBR5, HUWE1, TANGO6 -> Complex 05596.1
OASL, PATZ1 -> Complex 05597.1
ZNF785, NEBL, KDM5C, CYP24A1, ZNF764, SMARCAD1, SUFU -> Complex 05598.1
SCEL, LPO, BPIFB2, FRMD1 -> Complex 05599.1
PHOSPHO1, CHTF18 -> Complex 05600.1
ZRANB2, TOP1, ARL6IP4, PIP4K2C -> Complex 05601.1
CBLN4, IGSF9, MGAT4B, NRXN3 -> Complex 05602.1
ARHGEF40, LPAR4 -> Complex 05603.1
DOC2B, TTC21B, RPH3A -> Complex 05604.1
HPN, ULBP1 -> Complex 05605.1
ERAL1, HARS2, MCAT, ZC3H3, MRPS27, MRPS17, MRPS2 -> Complex 05606.1
RPS4Y2, DGCR8 -> Complex 05607.1
EIF6, KNOP1, ZNF800, SDAD1 -> Complex 05608.1
SNX2, SNX1, PAMR1, SNX32, KLHL1, SNX6, SNX5 -> Complex 05609.1
RBKS, GPR173, TPCN1 -> Complex 05610.1
PCDHGA9, PCDHGA3 -> Complex 05611.1
PYCR1, PYCR3, PYCR2 -> Complex 05612.1
PLEKHG3, ITPRID2, DENND2B, SPECC1, SPECC1L, MPRIP, KIAA1958, ARHGEF17, UACA, RAI14, TJP2 -> Complex 05613.1
CFL1, CORO1A, DSTN, CORO6, SYNPO, AFAP1, CORO1B, CORO1C -> Complex 05614.1
CASP7, XIAP -> Complex 05615.1
THRSP, MID1IP1 -> Complex 05616.1
ZNF593, SCAF4, HOXA9, CACTIN, SP140L, GPATCH2L, FAF1, CHCHD2 -> Complex 05617.1
GATM, SLC35A5 -> Complex 05618.1
KLK8, ATP4A, ZNF488 -> Complex 05619.1
CLRN2, CA12, ELMOD2 -> Complex 05620.1
FBXL14, TTC9C, FBH1, SUGT1 -> Complex 05621.1
KPNA5, SPOP, SFT2D2, XCL1, SPOPL, HOMER2 -> Complex 05622.1
CTAG2, TBC1D9B, TBC1D9, FAM114A2 -> Complex 05623.1
LIMS2, PARVA -> Complex 05624.1
ADIPOQ, DNLZ, C1QTNF4 -> Complex 05625.1
CD276, CLEC5A -> Complex 05626.1
DLG4, APBA1, MITD1 -> Complex 05627.1
